SAY1 (SGD:S000003495)
Organism: Saccharomyces cerevisiae S288C
Type: Gene Ontology causal activity model

Annotated activities:
- SAY1 acts in response to toxic substance [mutant phenotype: PMID 18034159]
- SAY1 acts in sterol metabolic process [mutant phenotype: PMID 18034159]
- SAY1 has steryl deacetylase activity [mutant phenotype: PMID 18034159]
Other statements:
- SAY1 (located in cell periphery) [high throughput direct assay: PMID 26928762]
- SAY1 (located in endoplasmic reticulum lumen) [direct assay: PMID 18034159]
- SAY1 (located in endoplasmic reticulum) [high throughput direct assay: PMID 14562095]
- SAY1 (located in lipid droplet) [direct assay: PMID 24868093]
- SAY1 (located in membrane) [direct assay: PMID 18034159]